Glycolysis in Methylorubrum extorquens (strain PA1) (Methylobacterium extorquens)

Class: Carbohydrate degradation

Sub-pathway: pyruvate from D-glyceraldehyde 3-phosphate
Step 2 of 5: Phosphoglycerate kinase, gene pgk (Mext_2368), UniProt A9W5A7, EC 2.7.2.3
  (2R)-3-phosphoglycerate + ATP = (2R)-3-phospho-glyceroyl phosphate + ADP [RHEA:14801]
  Location: Cytoplasm
  Evidence for the pathway: by sequence model
Step 3 of 5: 2,3-bisphosphoglycerate-dependent phosphoglycerate mutase, gene gpmA (Mext_2506), UniProt A9W5P5, EC 5.4.2.11
  (2R)-2-phosphoglycerate = (2R)-3-phosphoglycerate [RHEA:15901]
  Function: Catalyzes the interconversion of 2-phosphoglycerate and 3-phosphoglycerate.
  Evidence for the pathway: by sequence model
Step 4 of 5: Enolase, gene eno (Mext_2784), UniProt A9W6G9, EC 4.2.1.11
  (2R)-2-phosphoglycerate = phosphoenolpyruvate + H2O [RHEA:10164]
  Cofactors: Mg(2+)
  Location: Cytoplasm. Secreted. Cell surface
  Function: Catalyzes the reversible conversion of 2-phosphoglycerate (2-PG) into phosphoenolpyruvate (PEP). It is essential for the degradation of carbohydrates via glycolysis.
  Evidence for the pathway: by sequence model
